Methacycline (PW124402)

Organism: Homo sapiens
Category: Drug Action

Description
Methacycline is a tetracycline antibiotic, meaning its structure contains that of four fused rings. This broad-spectrum antibiotic is used against gram-positive bacteria and gram-negative bacteria, although its use has been reduced due to increased development of resistance by the bacteria. It is administered via an oral capsule and possesses a half-life of 14 hours. It is commonly used as it is excreted slowly out of the body and thus maintains effective levels for a longer period of time. It inhibits protein synthesis by inhibiting translation, this is done by binding to the ribosomal subunit. Methacycline binds to 16S of the 30S subunit which prevents amino-acyl tRNA from being transferred to site A of the ribosome.

Compounds and other labels in the diagram
Bacterial Ribosome; Elongation; Methacycline; Peptide

References
PMID 16816396, PMID 18585209, PMID 14723559